Organism: Saccharomyces cerevisiae S288C
Location: Membrane; Multi-pass membrane protein
General function: Involved in transport
Specific function: Required for high-affinity proline transport. May be responsible for proline recognition and probably also for proline translocation across the plasma membrane. Also function as non- specific GABA permease. Can also transport alanine and glycine

## Metabolites
Glycine; L-Alanine; gamma-Aminobutyric acid; L-Proline; hydron

## Gene Ontology
Component: integral to membrane; cell part; membrane; membrane part; intrinsic to membrane
Function: transporter activity; transmembrane transporter activity; active transmembrane transporter activity; amine transmembrane transporter activity; amino acid transmembrane transporter activity
Process: amine transport; amino acid transport; transmembrane transport; establishment of localization; transport

## References
PMID 2687114, PMID 8948102, PMID 9169874, PMID 10654085

Protein: Proline-specific permease (PUT4, YOR348C, UniProt P15380)